Mtfr1 (MGI:MGI:1914722)
Organism: Mus musculus
Type: Gene Ontology causal activity model

Other statements:
- Mtfr1 (located in mitochondrion) [PMID 18614015]